Synthesis of 2-Anilino-4-Aryl Purines
Recent Syntheses of PI3K/Akt/mTOR Signaling Pathway Inhibitors. Mark E. Welker, et al. Bioorg Med Chem. ;21(14):4063-4091. PMC3711139, F14
